Type: peptide

Targets:
ontamalimab (antibody, binding, selective; pKd 9.8; human; PMID 27760281)
ontamalimab (antibody, binding, selective; pKd 10.8; human; PMID 27760281)
ontamalimab (antibody, binding, selective; pKd 9.7; human; PMID 27760281)

Ligand: mucosal addressin cell adhesion molecule 1